Organism: Homo sapiens
Category: Metabolite Pathway / Drug Metabolism

## Summary
Ibuprofen is a very common NSAID drug used to treat pain and inflammation. This includes headaches, muscle pain and fever. It is sold under the brand name Advil or Motrin. Ibuprofen is typically ingested orally, although in the USA an intravenous version can be used. It inhibits cyclooxygenase (COX) non-selectively. This enzyme is responsible for the creation of prostaglandins, which allow pain to be felt. Inhibiting COX makes prostaglandin creation more sparse, thus resulting in less pain for the patient using ibuprofen. Arachdonic acid is converted into prostaglandin H2 by using cytosolic prostaglandin G/H synthase (COX). These enzymes are available as COX1 and COX2, and are encoded by PTGS1 (COX1) and PTGS2 (COX2). Ibuprofen may also inhibit fatty acid amide hydrolase (FAAH), which results in the activation of antinociceptive axis, which then metabolizes the endocannabinoid anandamide.

## Reactions and transport
1. Transport: Ibuprofen [Extracellular Space] => Ibuprofen [Cytoplasm]; transporter: Solute carrier family 22 member 8 (SLC22A8), Solute carrier family 22 member 6 (SLC22A6)
2. Uridine diphosphate glucuronic acid + Ibuprofen => Ibuprofen glucuronide + Uridine 5'-diphosphate; catalysed by UDP-glucuronosyltransferase 2B7 (UGT2B7), UDP-glucuronosyltransferase 1-1 (SDF2L1, PDIA6, HSP90B1, PDIA4, DNAJB11, UGT1A1, HSPA5, HYOU1, PDIA2, PPIB, ERP29), UDP-glucuronosyltransferase 2B4 (UGT2B4), UDP-glucuronosyltransferase 1-9 (UGT1A9), UDP-glucuronosyltransferase 1-3 (UGT1A3), UDP-glucuronosyltransferase 1-10 (UGT1A10); EC 2.4.1.17; in Endoplasmic Reticulum Membrane
3. Oxygen + Ibuprofen + NADPH + Hydrogen Ion => Water + 2-Hydroxyibuprofen + NADP; catalysed by Cytochrome P450 2C8 (CYP2C8), Cytochrome P450 3A4 (CYP3A4), Cytochrome P450 2C9 (CYP2C9), Cytochrome P450 2C19 (CYP2C19); in Endoplasmic Reticulum Membrane
4. Oxygen + Ibuprofen + NADPH + Hydrogen Ion => Water + 3-Hydroxyibuprofen + NADP; catalysed by Cytochrome P450 2C9 (CYP2C9), Cytochrome P450 2C8 (CYP2C8), Cytochrome P450 2C19 (CYP2C19); in Endoplasmic Reticulum Membrane
5. Water + Oxygen + 3-Hydroxyibuprofen => Hydrogen peroxide + Carboxy-ibuprofen; catalysed by Cytochrome P450 2C9 (CYP2C9); in Endoplasmic Reticulum Membrane
6. Ibuprofen => 1-Hydroxyibuprofen

## Regulation
Inhibition (-): Prostaglandin G/H synthase 2 (PTGS2) [Endoplasmic Reticulum]; Ibuprofen inhibition of Prostaglandin G/H synthase 2; Ibuprofen [Cytosol]
Inhibition (-): Ibuprofen inhibition of Prostaglandin G/H synthase 1; Ibuprofen [Cytosol]; Prostaglandin G/H synthase 1 (PTGS1) [Endoplasmic Reticulum]

## Linked pathways
Ibuprofen inhibition of Prostaglandin G/H synthase 2; Ibuprofen inhibition of Prostaglandin G/H synthase 1

## Proteins
Solute carrier family 22 member 8 (SLC22A8, Q8TCC7); Cytochrome P450 3A4 (CYP3A4, P08684); Cytochrome P450 2C8 (CYP2C8, P10632); Cytochrome P450 2C9 (CYP2C9, P11712); Cytochrome P450 2C19 (CYP2C19, P33261); UDP-glucuronosyltransferase 1-3 (UGT1A3, P35503); UDP-glucuronosyltransferase 1-10 (UGT1A10, Q9HAW8); UDP-glucuronosyltransferase 1-9 (UGT1A9, O60656); UDP-glucuronosyltransferase 1-1 (UGT1A1, P22309); UDP-glucuronosyltransferase 2B7 (UGT2B7, P16662); Prostaglandin G/H synthase 1 (PTGS1, P23219); Prostaglandin G/H synthase 2 (PTGS2, P35354); DnaJ homolog subfamily B member 11 (DNAJB11, Q9UBS4); HSP90B1 protein (HSP90B1, Q96GW1); Stromal cell-derived factor 2-like protein 1 (SDF2L1, Q9HCN8); Solute carrier family 22 member 6 (SLC22A6, Q4U2R8); Endoplasmic reticulum resident protein 29 (ERP29, P30040); Protein disulfide-isomerase A4 (PDIA4, P13667); Protein disulfide-isomerase A6 (PDIA6, Q15084); Peptidyl-prolyl cis-trans isomerase B (PPIB, P23284); HYOU1 protein (HYOU1, Q6IN67); Protein disulfide-isomerase A2 (PDIA2, Q13087); 78 kDa glucose-regulated protein (HSPA5, P11021); UDP-glucuronosyltransferase 2B4 (UGT2B4, P06133)

## Metabolites
1-Hydroxyibuprofen; 2-Hydroxyibuprofen; 3-Hydroxyibuprofen; Carboxy-ibuprofen; Hydrogen Ion; Hydrogen peroxide; Ibuprofen; Ibuprofen glucuronide; NADP; NADPH; Oxygen; Uridine 5'-diphosphate; Uridine diphosphate glucuronic acid; Water

## References
PMID 8181472, PMID 8473346, PMID 1380156, PMID 2512924, PMID 1907252, PMID 1734857, PMID 15644426, PMID 17502342, PMID 15914676, PMID 10049739, PMID 14702039, PMID 11181494, PMID 3460094, PMID 3267210

Pathway: Ibuprofen Metabolism Pathway (SMP0000590, PW000566)